A KEGG module

## Reaction steps
Step 1: sn-Glycerol 3-phosphate => 1-Acyl-sn-glycerol 3-phosphate. sn-Glycerol 3-phosphate + Acyl-CoA <=> 1-Acyl-sn-glycerol 3-phosphate + CoA (R00851, EC 2.3.1.15); catalysed by glycerol-3-phosphate O-acyltransferase 1/2 (GPAT1_2, K00629), glycerol-3-phosphate O-acyltransferase (ATS1, K00630), glycerol-3-phosphate O-acyltransferase 3/4 (GPAT3_4, AGPAT9, K13506), glycerol-3-phosphate O-acyltransferase / dihydroxyacetone phosphate acyltransferase (GAT, K13507), glycerol-3-phosphate acyltransferase (GPAT, K13508). Genes: human 128966744, GPAT2, GPAM, GPAT4, GPAT3; budding yeast SCT1, GPT2; Arabidopsis ATS1, GPAT9, GPAT4, GPAT2, GPAT1, GPAT6, GPAT5, GPAT8, GPAT3, GPAT7.
Step 2: 1-Acyl-sn-glycerol 3-phosphate => Phosphatidate. Phosphatidate + CoA <=> 1-Acyl-sn-glycerol 3-phosphate + Acyl-CoA (R02241, EC 2.3.1.51); catalysed by 1-acyl-sn-glycerol-3-phosphate acyltransferase (plsC, K00655), lysophosphatidate acyltransferase (AGPAT1_2, K13509), lysocardiolipin and lysophospholipid acyltransferase (LCLAT1, AGPAT8, K13513), lysophospholipid acyltransferase 1/2 (MBOAT1_2, K13517), lysophospholipid acyltransferase (LPT1, ALE1, K13519), lysophosphatidic acid acyltransferase / lysophosphatidylinositol acyltransferase (AGPAT3_4, K13523), TAG lipase / steryl ester hydrolase / phospholipase A2 / LPA acyltransferase (TGL4, K14674), lysophosphatidiate acyltransferase (AGPAT5, K19007), 1-acylglycerol-3-phosphate O-acyltransferase (LOA1, K22831). Genes: human AGPAT1, AGPAT2, LCLAT1, MBOAT2, MBOAT1, AGPAT3, AGPAT4, AGPAT5; budding yeast SLC1, ALE1, TGL4, TGL5, LOA1; Arabidopsis ATS2, LPAT4, LPAT5, LPLAT1, LPLAT2, LPAT3, LPAT2, SDP1-LIKE, SDP1; E. coli plsC.
Step 3: Phosphatidate => 1,2-Diacyl-sn-glycerol. Phosphatidate + H2O <=> 1,2-Diacyl-sn-glycerol + Orthophosphate (R02239, EC 3.1.3.4, 3.1.3.81); catalysed by phospholipid phosphatase (PLPP1_2_3, K01080), phosphatidate phosphatase LPIN (LPIN, K15728), diacylglycerol diphosphate phosphatase / phosphatidate phosphatase (DPP1, DPPL, K18693). Genes: human PLPP1, PLPP2, PLPP3, LPIN1, LPIN3, LPIN2, PLPP4, PLPP5; budding yeast PAH1, DPP1, LPP1; Arabidopsis PAH1, PAH2, LPP2, PAP1, LPP3, LPP4.
Step 4: 1,2-Diacyl-sn-glycerol => Triacylglycerol. Triacylglycerol + CoA <=> 1,2-Diacyl-sn-glycerol + Acyl-CoA (R02251, EC 2.3.1.20); catalysed by diacylglycerol O-acyltransferase 1 (DGAT1, K11155), diacylglycerol O-acyltransferase 2 (DGAT2, K11160), 2-acylglycerol O-acyltransferase 3 (MOGAT3, MGAT3, K14456), diacylglycerol O-acyltransferase 2, plant (DGAT2, K22848), diacylglycerol O-acyltransferase 3, plant (DGAT3, K22849), diacylglycerol/phytol O-acyltransferase (PES, K27538), diacylglycerol/phytol O-acyltransferase (K27539). Genes: human DGAT1, DGAT2, MOGAT3; Arabidopsis TAG1, DGAT2, DGAT3, PES1, AT3G02030, AT3G26820, PES2, AT5G41120, AT5G41130.

## Required orthologs, block by block
Step 1: glycerol-3-phosphate O-acyltransferase 1/2 (GPAT1_2, K00629) or glycerol-3-phosphate O-acyltransferase 3/4 (GPAT3_4, AGPAT9, K13506) or glycerol-3-phosphate O-acyltransferase / dihydroxyacetone phosphate acyltransferase (GAT, K13507) or glycerol-3-phosphate O-acyltransferase (ATS1, K00630) or glycerol-3-phosphate acyltransferase (GPAT, K13508)
Step 2: 1-acyl-sn-glycerol-3-phosphate acyltransferase (plsC, K00655) or lysophosphatidate acyltransferase (AGPAT1_2, K13509) or lysophosphatidic acid acyltransferase / lysophosphatidylinositol acyltransferase (AGPAT3_4, K13523) or lysophosphatidiate acyltransferase (AGPAT5, K19007) or lysocardiolipin and lysophospholipid acyltransferase (LCLAT1, AGPAT8, K13513) or lysophospholipid acyltransferase 1/2 (MBOAT1_2, K13517) or lysophospholipid acyltransferase (LPT1, ALE1, K13519) or TAG lipase / steryl ester hydrolase / phospholipase A2 / LPA acyltransferase (TGL4, K14674) or 1-acylglycerol-3-phosphate O-acyltransferase (LOA1, K22831)
Step 3: phospholipid phosphatase (PLPP1_2_3, K01080) or phosphatidate phosphatase LPIN (LPIN, K15728) or diacylglycerol diphosphate phosphatase / phosphatidate phosphatase (DPP1, DPPL, K18693)
Step 4: diacylglycerol O-acyltransferase 1 (DGAT1, K11155) or diacylglycerol O-acyltransferase 2 (DGAT2, K11160) or 2-acylglycerol O-acyltransferase 3 (MOGAT3, MGAT3, K14456) or diacylglycerol O-acyltransferase 2, plant (DGAT2, K22848) or diacylglycerol O-acyltransferase 3, plant (DGAT3, K22849) or diacylglycerol/phytol O-acyltransferase (PES, K27538) or diacylglycerol/phytol O-acyltransferase (K27539)

## Logical definition
(K00629,K13506,K13507,K00630,K13508) (K00655,K13509,K13523,K19007,K13513,K13517,K13519,K14674,K22831) (K01080,K15728,K18693) (K11155,K11160,K14456,K22848,K22849,K27538,K27539)

The module described above: Triacylglycerol biosynthesis
KEGG module M00089
Class: Pathway modules > Lipid metabolism > Lipid metabolism

## Pathways
Glycerolipid metabolism (map00561)
Metabolic pathways (map01100)
